Organism: Escherichia coli K-12 MG1655
Source: ECMDB

## Proteins
Alpha-galactosidase (melA, b4119, P06720); Arylsulfatase (aslA, b3801, P25549); Beta-galactosidase (lacZ, b0344, P00722); Beta-galactosidase (lacZ, G0ZKW2); Evolved beta-galactosidase subunit alpha (ebgA, b3076, P06864)

## Metabolites
Aryl sulfate; L-Serine; Palmityl-CoA; Phenol; Sulfate; Water

Pathway: Sphingolipid metabolism (ec00600)